UctR regulon
Thermotoga neapolitana DSM 4359, RegPrecise 3

Biological process: Sugar utilization
Regulator family: RpiR
Regulator locus tag: CTN_0342
Regulog: UctR - Thermotogales
Regulator type: Transcription factor
Regulation mode: repressor
Size: 6 genes in 1 operons
Method: comparative genomics reconstruction; positions are relative to the first gene's start codon

Regulated operons:
- uctP-uctM-uctQ-TM0325-uctR-TM0327. Site: GAAAAAAATATTTTTACA at -31 (score 6.2). Genes: uctP (CTN_0346): Unknown carbohydrate transporter from TRAP family, substrate-binding component UctP; uctM (CTN_0345): Unknown carbohydrate transporter from TRAP family, small transmembrane component UctM; uctQ (CTN_0344): Unknown carbohydrate transporter from TRAP family, large transmembrane component UctQ; TM0325 (CTN_0343): Predicted sugar dehydrogenase TM0325; uctR (CTN_0342): Unknown carbohydrate utilization transcriptional regulator UctR, RpiR; TM0327 (CTN_0341): phosphoglycerate dehydrogenase TM0327, putative.
